# MED1 (mediator complex subunit 1)

Organism: Homo sapiens
Source: CollecTRI2
Regulator class: transcription cofactor
Content: signed links from curated resources and from text mining of abstracts (ExTRI2); counts in brackets are statements of an increase or a decrease

Activated targets (89):
- ABCB1 (ATP binding cassette subfamily B member 1): ExTRI2; PMID 10918491, 15272088, 12485913
- ACADM (acyl-CoA dehydrogenase medium chain): ExTRI2; PMID 27548259
- ADIPOQ (adiponectin, C1Q and collagen domain containing): ExTRI2; PMID 21480322
- ALPL (alkaline phosphatase, biomineralization associated): ExTRI2 (2 up, 0 down); PMID 28673966
- AR (androgen receptor): ExTRI2, TRRUST (2 up, 0 down); PMID 22102282, 23538858, 35512686
- ARGLU1 (arginine and glutamate rich 1): ExTRI2; PMID 21454576
- ATP2A2 (ATPase sarcoplasmic/endoplasmic reticulum Ca2+ transporting 2): ExTRI2; PMID 27548259
- AURKA (aurora kinase A): ExTRI2, TRRUST (2 up, 0 down); PMID 16574658
- BAX (BCL2 associated X, apoptosis regulator): ExTRI2; PMID 11118038
- BMPR2 (bone morphogenetic protein receptor type 2): ExTRI2; PMID 36252121
- CACNA1S (calcium voltage-gated channel subunit alpha1 S): ExTRI2; PMID 27548259
- CAV1 (caveolin 1): ExTRI2; PMID 21480322
- CDKN1A (cyclin dependent kinase inhibitor 1A): ExTRI2; PMID 17612495, 28430840
- CEBPA (CCAAT enhancer binding protein alpha): ExTRI2 (2 up, 0 down); PMID 33888555, 7208811
- CIDEA (cell death inducing DFFA like effector a): ExTRI2; PMID 21480322
- CLDN5 (claudin 5): ExTRI2; PMID 30892142
- CYP11A1 (cytochrome P450 family 11 subfamily A member 1): ExTRI2; PMID 19497978
- CYP17A1 (cytochrome P450 family 17 subfamily A member 1): ExTRI2; PMID 19497978
- CYP1A2 (cytochrome P450 family 1 subfamily A member 2): ExTRI2 (3 up, 0 down); PMID 28963035, 16109766
- CYP24A1 (cytochrome P450 family 24 subfamily A member 1): ExTRI2; PMID 19097033
- CYP3A4 (cytochrome P450 family 3 subfamily A member 4): ExTRI2; PMID 16109766
- CYP7A1 (cytochrome P450 family 7 subfamily A member 1): ExTRI2; PMID 16109766
- DAPK1 (death associated protein kinase 1): ExTRI2 (4 up, 0 down); PMID 19521987
- DDX25 (DEAD-box helicase 25): ExTRI2; PMID 22331472
- DLL4 (delta like canonical Notch ligand 4): ExTRI2; PMID 30892142
- DNAJA2 (DnaJ heat shock protein family (Hsp40) member A2): ExTRI2; PMID 28430840
- EGFR (epidermal growth factor receptor): ExTRI2; PMID 30087366
- ERBB2 (erb-b2 receptor tyrosine kinase 2): ExTRI2; PMID 22964581
- ERBB4 (erb-b2 receptor tyrosine kinase 4): ExTRI2; PMID 30087366
- ERG (ETS transcription factor ERG): ExTRI2; PMID 36252121
- ESR1 (estrogen receptor 1): ExTRI2; PMID 15471764
- FGF7 (fibroblast growth factor 7): ExTRI2; PMID 24051090
- FLG (filaggrin): ExTRI2, GOA (2 up, 0 down); PMID 17082781, 17223341
- FOS (Fos proto-oncogene, AP-1 transcription factor subunit): ExTRI2; PMID 30087366, 37330071
- FOXO1 (forkhead box O1): ExTRI2; PMID 26849466
- FST (follistatin): ExTRI2; PMID 25122137, 36362197
- GADD45A (growth arrest and DNA damage inducible alpha): ExTRI2; PMID 28430840
- GATA3 (GATA binding protein 3): ExTRI2; PMID 11724781
- GATA6 (GATA binding protein 6): ExTRI2; PMID 19497978
- HAS2 (hyaluronan synthase 2): ExTRI2; PMID 19416972
- IGF1 (insulin like growth factor 1): ExTRI2; PMID 20702579
- IGFBP1 (insulin like growth factor binding protein 1): ExTRI2 (2 up, 0 down); PMID 16239257
- IL10 (interleukin 10): ExTRI2; PMID 37594664
- IL2RB (interleukin 2 receptor subunit beta): ExTRI2 (2 up, 0 down); PMID 32069354, 21949387
- IL7R (interleukin 7 receptor): ExTRI2; PMID 33733611
- IRF8 (interferon regulatory factor 8): ExTRI2, GOA (3 up, 0 down); PMID 17827210, 16239257
- IVL (involucrin): GOA; PMID 17082781
- KRT1 (keratin 1): ExTRI2, GOA (2 up, 0 down); PMID 17082781, 17223341
- KRT10 (keratin 10): GOA; PMID 17082781
- LAD1 (ladinin 1): ExTRI2 (2 up, 0 down); PMID 16239257
- LORICRIN (loricrin cornified envelope precursor protein): GOA; PMID 17082781
- MDM2 (MDM2 proto-oncogene): ExTRI2 (3 up, 0 down); PMID 15848166, 11840331
- MMP1 (matrix metallopeptidase 1): ExTRI2; PMID 30087366
- NOTCH1 (notch receptor 1): ExTRI2; PMID 37119765
- NR1H4 (nuclear receptor subfamily 1 group H member 4): ExTRI2; PMID 15187081
- NR1I3 (nuclear receptor subfamily 1 group I member 3): ExTRI2 (2 up, 0 down); PMID 16109766, 19630272
- PDE1C (phosphodiesterase 1C): ExTRI2 (3 up, 0 down); PMID 27548259, 30469494
- PLIN4 (perilipin 4): ExTRI2; PMID 21480322
- PLN (phospholamban): ExTRI2; PMID 27548259
- PPARA (peroxisome proliferator activated receptor alpha): ExTRI2; PMID 20414453, 17259669
- PPARG (peroxisome proliferator activated receptor gamma): ExTRI2 (6 up, 0 down); PMID 11912212, 9325263, 10747854, 20501850, 33888555, 33888560
- PPARGC1A (PPARG coactivator 1 alpha): ExTRI2 (3 up, 0 down); PMID 27548259, 25644605, 34853629
- PPARGC1B (PPARG coactivator 1 beta): ExTRI2; PMID 27548259
- PPM1G (protein phosphatase, Mg2+/Mn2+ dependent 1G): ExTRI2; PMID 34290239
- RAD50 (RAD50 double strand break repair protein): ExTRI2; PMID 28430840
- RECQL (RecQ like helicase): ExTRI2; PMID 28430840
- REN (renin): ExTRI2; PMID 30130256
- RXRA (retinoid X receptor alpha): ExTRI2; PMID 20398753
- RYR2 (ryanodine receptor 2): ExTRI2; PMID 27548259
- SLC9A1 (solute carrier family 9 member A1): ExTRI2; PMID 15781234
- SLTM (SAFB like transcription modulator): ExTRI2; PMID 24969180
- SMAD3 (SMAD family member 3): ExTRI2; PMID 37119765, 32857768
- SOX10 (SRY-box transcription factor 10): ExTRI2 (3 up, 0 down); PMID 19852756
- SPP1 (secreted phosphoprotein 1): ExTRI2 (4 up, 0 down); PMID 20713445
- STAT5A (signal transducer and activator of transcription 5A): ExTRI2; PMID 33733611
- SULT2A1 (sulfotransferase family 2A member 1): ExTRI2, TRRUST (3 up, 0 down); PMID 19497978
- TBX21 (T-box transcription factor 21): ExTRI2 (3 up, 0 down); PMID 36130132, 32069354, 38044640, 21949387
- TFAP2A (transcription factor AP-2 alpha): ExTRI2; PMID 21480322, 12754253
- TGFB1 (transforming growth factor beta 1): ExTRI2; PMID 36252121, 32857768
- TGFBR2 (transforming growth factor beta receptor 2): ExTRI2; PMID 36252121
- THRA (thyroid hormone receptor alpha): GOA; PMID 16314496
- TNK1 (tyrosine kinase non receptor 1): ExTRI2 (2 up, 0 down); PMID 19481140
- TSC22D3 (TSC22 domain family member 3): ExTRI2; PMID 16239257
- TSHB (thyroid stimulating hormone subunit beta): ExTRI2 (4 up, 0 down); PMID 24055033, 18594277
- UBE2C (ubiquitin conjugating enzyme E2 C): ExTRI2, TRRUST (4 up, 0 down); PMID 21556051, 25481872, 21593191
- UCP1 (uncoupling protein 1): ExTRI2 (6 up, 0 down); PMID 19782026, 25644605
- VEGFA (vascular endothelial growth factor A): ExTRI2; PMID 30087366
- WNT4 (Wnt family member 4): ExTRI2; PMID 26849466
- ZC3H12A (zinc finger CCCH-type containing 12A): ExTRI2; PMID 29777912

Repressed targets (16):
- BCL2L11 (BCL2 like 11): ExTRI2; PMID 33733611
- CCND1 (cyclin D1): ExTRI2 (1 up, 1 down); PMID 17344214, 20520624
- CRABP2 (cellular retinoic acid binding protein 2): GOA; PMID 16723356
- DHRS7 (dehydrogenase/reductase 7): ExTRI2; PMID 37668531
- ETFBKMT (electron transfer flavoprotein subunit beta lysine methyltransferase): ExTRI2; PMID 37668531
- IGFBP3 (insulin like growth factor binding protein 3): ExTRI2; PMID 11118038
- IL1B (interleukin 1 beta): ExTRI2; PMID 35461855
- IL6 (interleukin 6): ExTRI2 (1 up, 1 down); PMID 35461855, 35117919
- PDCD1 (programmed cell death 1): ExTRI2; PMID 36130132
- PLAC1 (placenta associated 1): ExTRI2; PMID 34565269
- PLAUR (plasminogen activator, urokinase receptor): ExTRI2; PMID 22342682, 19243021
- RARB (retinoic acid receptor beta): GOA; PMID 16723356
- TFB1M (transcription factor B1, mitochondrial): ExTRI2; PMID 24368311
- TNF (tumor necrosis factor): ExTRI2; PMID 35461855
- TP53 (tumor protein p53): ExTRI2 (0 up, 2 down); PMID 15848166, 11118038, 9444950
- TXNRD3 (thioredoxin reductase 3): ExTRI2; PMID 37668531

Targets with no sign in the literature, given a positive sign by the database's default rules (34):
- NR3C1 (nuclear receptor subfamily 3 group C member 1): ExTRI2; PMID 16239257
- TAP2 (transporter 2, ATP binding cassette subfamily B member): ExTRI2; PMID 11238639
- BGLAP (bone gamma-carboxyglutamate protein): ExTRI2; PMID 17218095, 17786964
- RGS2 (regulator of G protein signaling 2): ExTRI2; PMID 22342682
- KLF5 (KLF transcription factor 5): ExTRI2; PMID 34707247
- ID2 (inhibitor of DNA binding 2): ExTRI2; PMID 22342682
- ID4 (inhibitor of DNA binding 4): ExTRI2; PMID 22342682
- PROP1 (PROP paired-like homeobox 1): ExTRI2; PMID 18594277
- GREB1 (growth regulating estrogen receptor binding 1): IntAct; PMID 25303530
- COPS5 (COP9 signalosome subunit 5): ExTRI2; PMID 33691110
- CDK6 (cyclin dependent kinase 6): ExTRI2; PMID 30087366
- PLD1 (phospholipase D1): ExTRI2; PMID 22342682
- HLA-C (major histocompatibility complex, class I, C): ExTRI2; PMID 33622787
- DBF4 (DBF4-CDC7 kinase regulatory subunit): ExTRI2; PMID 27341472
- TCN2 (transcobalamin 2): ExTRI2; PMID 9632663
- TIMP2 (TIMP metallopeptidase inhibitor 2): ExTRI2; PMID 22342682
- NFKBIA (NFKB inhibitor alpha): ExTRI2; PMID 11981037
- TGM2 (transglutaminase 2): ExTRI2; PMID 22342682
- PKP3 (plakophilin 3): ExTRI2; PMID 22342682
- BCL6 (BCL6 transcription repressor): ExTRI2; PMID 33232656
- PTP4A1 (protein tyrosine phosphatase 4A1): ExTRI2; PMID 22342682
- HBG1 (hemoglobin subunit gamma 1): ExTRI2; PMID 24245781
- ANKRD37 (ankyrin repeat domain 37): IntAct; PMID 23746844
- BMP1 (bone morphogenetic protein 1): ExTRI2; PMID 36252121
- VDR (vitamin D receptor): ExTRI2, TRRUST; PMID 17229570, 35963983
- HOXA4 (homeobox A4): ExTRI2; PMID 22342682
- CRABP1 (cellular retinoic acid binding protein 1): ExTRI2; PMID 21868449, 16137621, 27830504
- PRKDC (protein kinase, DNA-activated, catalytic subunit): ExTRI2; PMID 9465298
- SATB1 (SATB homeobox 1): ExTRI2; PMID 30087366
- BDNF (brain derived neurotrophic factor): ExTRI2; PMID 30087366
- RRAD (RRAD, Ras related glycolysis inhibitor and calcium channel regulator): ExTRI2; PMID 23459945
- TYMS (thymidylate synthetase): ExTRI2; PMID 10088727
- TRPV6 (transient receptor potential cation channel subfamily V member 6): ExTRI2; PMID 19097033
- STC2 (stanniocalcin 2): IntAct; PMID 23746844
